Curated chemical-gene interactions, Comparative Toxicogenomics Database
Organism: Mus musculus

The compound results in increased expression of mRNA:
- Abhd4, Akr1b10, Ap3s1, Apaf1, Birc5, Bub1, Ccl20, Ccna2, Ccnb1, Cenpe, Ckap5, Cpt1c, Crip2, D13Ertd37e, Dapk1, Dcaf4, Ddit4l, Dnajb5, Efna3, Efs, Ergic3, Fbp2, Fbxo5, Galnt6, Gmcl1, Hprt1, Igdcc4, Klhl22, Mapkapk3, Mcam, Mki67, Mlx, Nusap1, Pafah2, Pbk, Phlda3, Pias2, Praf2, Prc1, Ptpn14, Rbck1, Rhbdf2, Serpine2, Top2a, Top3b, Trp53inp1, Ttk, Ube2c, Wdr35, Zfp365 (PMID 25270620)
- Bcl2, Ccl5, Cel, Cela2a, Dmbt1, Irf1, Klk1, Klk1b22, Madcam1, Patj, Reg1, Reg3b, Rnase1, Slc25a53, Tff2, Trbv31 (PMID 15240709)
- Btg2, Ephx1, Perp (PMID 21382384)
- Cdkn1a, Pmaip1 (PMID 18593901)
- Ercc4, Myc (PMID 16616109)
- Ifrd1, Il1b (PMID 18675455)

The compound results in decreased expression of mRNA:
- Aqp1, Atf1, Ccn3, Ctcf, Cwc27, D1Ertd564e, Dnajc7, Edf1, Egln3, Eif2s2, Eomes, Fam187b, Fbxo15, Glipr1l2, H2bc4, Hmgb3, Id3, Igfbp2, Jam2, Lgals3, Macrod2, Mrpl47, Mrps31, Msc, Myc, Nme5, Pfkp, Pinx1, Ppp1r10, Prdm14, Rbm43, Slc4a1ap, Smad7, Smg6, Snrnp35, Snrpc, Socs3, Stmn2, Thumpd3, Tor1b, Trip6, Upp1 (PMID 25270620)
- Ercc4, Ikzf1, Pten, Top3b (PMID 16616109)
- Hgf, Ifna4, Kitl (PMID 18675455)

The compound results in increased mutagenesis of gene:
- Atp6v1f, Bpnt1, Cdk5rap1, Cradd, Cxcr1, Dlgap1, Dym, Ech1, Galnt16, Grb14, Hesx1, Kif3b, Mad2l2, Mipol1, Prune1, Rara, Rbm4, Rfx4, Slc16a12, Spink4, Trgj2, Tmem69, Ubac2, Xrcc5 (PMID 16868089)
- a, Bmp5, Myo5a, Oca2 (PMID 10517996)
- Ednrb, Tyr, Tyrp1 (PMID 17174358)
- Kras (PMID 12483526)

The compound results in increased expression of protein:
- Ccl2, Csf2, Il2, Il4, Lep, Thpo, Tnf, Vegfa (PMID 16822543)
- Ccna2, Cdk1 (PMID 18593901)
- Ctnnb1 (PMID 12096346)
- Mt1 (PMID 15928667)
- Nos2 (PMID 16052507)

The compound results in increased phosphorylation of protein:
- Chek2 (PMID 21285353)
- Trp53 (PMID 18593901)

The compound affects the localization of protein:
- Atr (PMID 21285353)

The compound results in decreased expression of protein:
- Il10 (PMID 16822543)

The compound results in increased activity of protein:
- Mapk8 (PMID 18593901)

The compound affects the metabolism of protein:
- Sod2 (PMID 16052507)

Interactions in context:
- APC gene mutant form results in increased susceptibility to the compound (PMID 12096346)
- MSH2 protein promotes the reaction [the compound affects the localization of ATR protein] (PMID 21285353)
- MGMT protein affects the reaction [the compound results in increased activity of CASP3 protein] (PMID 13679151)
- MLH1 affects the reaction [MGMT protein affects the reaction [the compound results in increased activity of CASP3 protein]] (PMID 13679151)
- Butylated Hydroxytoluene inhibits the reaction [the compound results in increased expression of CCL2 protein] (PMID 16822543)
- Freund's Adjuvant inhibits the reaction [the compound results in increased expression of CCL2 protein] (PMID 16822543)
- IFNG protein inhibits the reaction [the compound results in increased expression of CCL2 protein] (PMID 16822543)
- MSH2 protein promotes the reaction [the compound results in increased phosphorylation of CHEK2 protein] (PMID 21285353)
- Butylated Hydroxytoluene inhibits the reaction [the compound results in increased expression of CSF2 protein] (PMID 16822543)
- Freund's Adjuvant inhibits the reaction [the compound results in increased expression of CSF2 protein] (PMID 16822543)
- IFNG protein inhibits the reaction [the compound results in increased expression of CSF2 protein] (PMID 16822543)
- EED protein affects the susceptibility to the compound (PMID 11803473)
- GJB1 protein results in decreased susceptibility to the compound (PMID 17463168)
- Quercetin inhibits the reaction [the compound results in decreased expression of HGF mRNA] (PMID 18675455)
- HRAS protein results in increased susceptibility to the compound (PMID 28421967)
- Quercetin inhibits the reaction [the compound results in decreased expression of IFNA4 mRNA] (PMID 18675455)
- IFNG protein inhibits the reaction [the compound results in decreased expression of IL10 protein] (PMID 16822543)
- IFNG protein inhibits the reaction [the compound results in increased expression of IL2 protein] (PMID 16822543)
- IFNG protein inhibits the reaction [the compound results in increased expression of IL4 protein] (PMID 16822543)
- IFNG protein inhibits the reaction [the compound results in increased expression of LEP protein] (PMID 16822543)
- IFNG protein inhibits the reaction [the compound results in increased expression of THPO protein] (PMID 16822543)
- IFNG protein inhibits the reaction [the compound results in increased expression of TNF protein] (PMID 16822543)
- IFNG protein inhibits the reaction [the compound results in increased expression of VEGFA protein] (PMID 16822543)
- IFNG protein results in decreased susceptibility to the compound (PMID 15240709, 16080182)
- Quercetin inhibits the reaction [the compound results in increased expression of IFRD1 mRNA] (PMID 18675455)
- Butylated Hydroxytoluene inhibits the reaction [the compound results in decreased expression of IL10 protein] (PMID 16822543)
- Freund's Adjuvant inhibits the reaction [the compound results in decreased expression of IL10 protein] (PMID 16822543)
- Quercetin inhibits the reaction [the compound results in increased expression of IL1B mRNA] (PMID 18675455)
- Butylated Hydroxytoluene inhibits the reaction [the compound results in increased expression of IL2 protein] (PMID 16822543)
- Freund's Adjuvant inhibits the reaction [the compound results in increased expression of IL2 protein] (PMID 16822543)
- Butylated Hydroxytoluene inhibits the reaction [the compound results in increased expression of IL4 protein] (PMID 16822543)
- Freund's Adjuvant inhibits the reaction [the compound results in increased expression of IL4 protein] (PMID 16822543)
- IRF1 protein results in decreased susceptibility to the compound (PMID 15240709)
- Quercetin inhibits the reaction [the compound results in decreased expression of KITL mRNA] (PMID 18675455)
- Butylated Hydroxytoluene inhibits the reaction [the compound results in increased expression of LEP protein] (PMID 16822543)
- Freund's Adjuvant inhibits the reaction [the compound results in increased expression of LEP protein] (PMID 16822543)
- LTB protein results in decreased susceptibility to the compound (PMID 15240709)
- Butylated Hydroxyanisole inhibits the reaction [the compound results in increased activity of MAPK8 protein] (PMID 18593901)
- MAPK8 gene mutant form results in decreased susceptibility to the compound (PMID 18593901)
- MAPK8 protein promotes the reaction [the compound results in increased phosphorylation of TRP53 protein] (PMID 18593901)
- MGMT protein inhibits the reaction [TRP53 gene mutant form results in increased susceptibility to the compound] (PMID 11536039)
- MGMT protein results in decreased susceptibility to the compound (PMID 11276365, 11536039, 13679151)
- MLH1 protein promotes the reaction [MGMT protein results in decreased susceptibility to the compound] (PMID 13679151)
- MLH1 protein affects the susceptibility to the compound (PMID 12967659)
- MSH2 protein affects the susceptibility to the compound (PMID 12185594)
- MSH2 protein promotes the reaction [the compound results in increased phosphorylation of TRP53 protein] (PMID 21285353)
- MSH2 protein results in increased susceptibility to the compound (PMID 21285353)
- [the compound co-treated with Carrageenan] results in increased expression of MT1 protein (PMID 15928667)
- PARG gene mutant form results in increased susceptibility to the compound (PMID 15282315)
- PARP1 gene mutant form results in increased susceptibility to the compound (PMID 15282315)
- PARP1 protein affects the reaction [the compound affects the activity of TRP53 protein] (PMID 11850828)
- PARP1 protein affects the reaction [the compound affects the expression of TRP53 protein] (PMID 11850828)
- PARP1 protein affects the susceptibility to the compound (PMID 11850828)
- PARP1 protein promotes the reaction [the compound affects the metabolism of SOD2 protein] (PMID 16052507)
- PARP2 gene mutant form results in increased susceptibility to the compound (PMID 12727891)
- PMS2 protein affects the susceptibility to the compound (PMID 12967659)
- POLB gene mutant form results in increased susceptibility to the compound (PMID 17166880)
- PPARG gene mutant form results in increased susceptibility to the compound (PMID 15930296)
- SMAD4 gene mutant form results in increased susceptibility to the compound (PMID 12096346)
- STAT4 gene mutant form results in increased susceptibility to the compound (PMID 11418001)
- TERC protein affects the susceptibility to the compound (PMID 14612493)
- Butylated Hydroxytoluene inhibits the reaction [the compound results in increased expression of THPO protein] (PMID 16822543)
- Freund's Adjuvant inhibits the reaction [the compound results in increased expression of THPO protein] (PMID 16822543)
- Butylated Hydroxytoluene inhibits the reaction [the compound results in increased expression of TNF protein] (PMID 16822543)
- Freund's Adjuvant inhibits the reaction [the compound results in increased expression of TNF protein] (PMID 16822543)
- Butylated Hydroxyanisole inhibits the reaction [the compound results in increased phosphorylation of TRP53 protein] (PMID 18593901)
- TRP53 gene mutant form results in increased susceptibility to the compound (PMID 11536039)
- TRP53 protein affects the susceptibility to the compound (PMID 12185594)
- Butylated Hydroxytoluene inhibits the reaction [the compound results in increased expression of VEGFA protein] (PMID 16822543)
- Freund's Adjuvant inhibits the reaction [the compound results in increased expression of VEGFA protein] (PMID 16822543)

Effects on cell and tissue processes:
- the compound results in increased apoptotic process, in Intestine, Small, Epithelium (PMID 10753191)
- the compound results in increased micronucleus organization, in Reticulocytes (PMID 30944280)
- [3,4-disuccinyl 1,2-5,6-dianhydrogalactitol co-treated with the compound] results in decreased negative regulation of DNA biosynthetic process, in Cell Line, Tumor (PMID 2909289)
- the compound affects neurogenesis, in Hippocampus (PMID 24463056)

Compound: Methylnitrosourea (MeSH D008770)
